MNXR181607: alcohol dehydrogenase [NAD(P)+]

Reaction: NADH (MNXM10) + dehydroabietadienal (MNXM734770) = Palustradienol (MNXM7621) + NAD(+) (MNXM8)
Not balanced or not checked.
EC numbers: 1.1.1.71 (alcohol dehydrogenase [NAD(P)(+)])

The same reaction in each source database:
- ModelSEED rxn36281 (alcohol dehydrogenase [NAD(P)+]; ALCOHOL-DEHYDROGENASE-NADP+-RXN.c.metaexp.CPD-8714_CPD-8724_NAD_NADH; alcohol dehydrogenase [NAD(P)]; alcohol:NAD(P)+ oxidoreductase; aldehyde reductase (NADPH/NADH); retinal reductase): NAD + Palustradienol = NADH + 3 H+ + dehydroabietadienal
